Reaction: H2O + O2 + 1-Naphthaldehyde <-> H2O2 + 1-Naphthoic acid (SABIO-RK)
MetaNetX Reaction: MNXR122132
Rhea Reaction: 58969
MetaCyc Reaction: RXN-8090

Arabidopsis thaliana: aldehyde oxidase (EC 1.2.3.1), AAO2 (Q7G192). Source: Functional Expression of Two Arabidopsis Aldehyde Oxidases in the Yeast Pichia pastoris (PMID 10739959).
  1-Naphthaldehyde + O2 + H2O => 1-Naphthoic acid + H2O2; recombinant; pH 7.4, 60 °C; Vmax 1.083e-06 mol s^-1 g^-1, Km(1-Naphthaldehyde) 3.3e-07 M
Arabidopsis thaliana: abscisic-aldehyde oxidase (EC 1.2.3.14), AAO3 (Q7G9P4). Source: Abscisic aldehyde oxidase in leaves of Arabidopsis thaliana (PMID 10972874).
  1-Naphthaldehyde + H2O + O2 => 1-Naphthoic acid + H2O2; tissue leaf; recombinant; pH 7.4, 25 °C; Km(1-Naphthaldehyde) 1.8e-06 M